Reaction: ADP-alpha-D-glucose + H2O = alpha-D-glucose 1-phosphate + 2 H(+) + AMP
Mass and charge balanced.
Compounds:
- ADP-alpha-D-glucose (MNXM1105977; chebi:57498), C16H23N5O15P2, charge -2, SMILES NC1=NC=NC2=C1N=CN2[C@@H]1O[C@H](COP(=O)([O-])OP(=O)([O-])O[C@H]2O[C@H](CO)[C@@H](O)[C@H](O)[C@H]2O)[C@@H](O)[C@H]1O
- H2O (WATER; mnx:WATER), H2O, charge 0, SMILES [H]O[H]
- alpha-D-glucose 1-phosphate (MNXM1364214; chebi:58601), C6H11O9P, charge -2, SMILES O=P([O-])([O-])O[C@H]1O[C@H](CO)[C@@H](O)[C@H](O)[C@H]1O
- H(+) (MNXM1; mnx:PROTON), H, charge 1, SMILES [H+]
- AMP (MNXM728294; chebi:456215), C10H12N5O7P, charge -2, SMILES NC1=NC=NC2=C1N=CN2[C@@H]1O[C@H](COP(=O)([O-])[O-])[C@@H](O)[C@H]1O

The same reaction in each source database:
- KEGG: ADP-glucose + H2O <=> AMP + D-Glucose 1-phosphate
- MetaCyc: ADP-alpha-D-glucose + H2O = AMP + alpha-D-glucopyranose 1-phosphate + 2 H+
- SABIO-RK: H2O + ADP alpha-D-glucoside = AMP + alpha-D-Glucose 1-phosphate
- ModelSEED: H2O + ADPglucose = AMP + 2 H+ + Glucose-1-phosphate

Names: ADP-glucose glucose-1-phosphohydrolase; ADP-glucose Glucose-1-phosphohydrolase; ADPglucose sugarphosphohydrolase; R00951; rxn1058_p; ADP-sugar diphosphatase; nucleotide diphosphatase
EC numbers: 3.6.1.21 (ADP-sugar diphosphatase); 3.6.1.9 (nucleotide diphosphatase)
Source identifiers: KEGG R00951, MetaCyc RXN-10770, SABIO-RK 8816, ModelSEED rxn00697, ModelSEED rxn33331
MetaNetX MNXR152882
